Pathway figure: Phase separation drives the formation of biomolecular condensates in the immune system
Paper: Phase separation drives the formation of biomolecular condensates in the immune system. Yuqing Wen, et al. Front Immunol. 2022;13:986589. PMC9685520, F1
Automatic matches of the figure's words to Homo sapiens gene names (unchecked): CGAS, TBK1, ZMYND8

Caption: Phase separation in innate immune and inflammatory responses. During infection, the replication and assembly of many viruses occurs in viral factories or viral inclusion bodies. These structures condense viral proteins, nucleic acids, and cytokines, carry the essential steps of viral replication, and protect the viral genome from cellular defenses. (–, , , ) Similar to virus factories, stress granules (SG) are also be observed during virus infection. The difference is that the virus factory is a liquid-like concentrate that the virus uses to protect itself and stimulates the host to synthesize it, while the stress granules are the defense mechanism formed by the host in the face of viral infection. (, ) The cGAS-STING signaling pathway is an important DNA sensing mechanism in the innate immune system. cGAS contains an intrinsically disordered N-terminal domain and a C-terminal catalytic domain, that catalyzes and synthesizes cGAMP. cGAMP then acts as the second messenger to bind and activate STING on the surface of the endoplasmic reticulum. Upon activation, STING recruits TBK1 to promote the transcription of type I IFNs and the expression of inflammatory cytokines to trigger immune responses. (, –) Viral RNA binds to the N protein of SARS-COV-2 to undergo robust phase separation to form biomolecular condensates. The N protein and viral RNA droplets provide a space for recruitment of TAK1 and IKK complexes. TAK1 was completely co-located with the N protein, while IKKβ surrounded the TAK1/N/RNA droplet boundary. Ultimately, it promotes the activation of NF-κB signaling pathway, resulting in the release of multiple cytokines and inducing inflammatory responses. After respiratory syncytial virus (RSV) infects host cells, NF-κB subunit p65 is isolated into inclusion bodies by phase separation, inhibiting NF-κB signaling pathway. The epigenetic protein ZMYND8 also forms a fluid compartment with p65 to silence the latent superenhancers and inhibit macrophage-mediated inflammation (–, , , –).
